Type: protein
Organism: Homo sapiens

Targets:
- [this protein] down-regulates the activity of MAPK1 by dephosphorylation at Tyr187. PMID 11493009
- [this protein] down-regulates MAPK14 by dephosphorylation. PMID 11711538
- [this protein] down-regulates the activity of MAPK7 by dephosphorylation at Tyr221. PMID 12042304
- [this protein] down-regulates the activity of PXN by dephosphorylation at Tyr88. PMID 20133777
- [this protein] down-regulates the activity of STAT3 by dephosphorylation at Tyr705. PMID 17360477

Regulator: PTPRR
Identifier: Q15256
Protein name: Receptor-type tyrosine-protein phosphatase R